SIL incorporation and structures for selected labeled ions detected in the S. erythraea metabolome
An Isotopic Labeling Approach Linking Natural Products with Biosynthetic Gene Clusters. Catherine S. McCaughey, et al. Nat Chem Biol. ;18(3):295-304. PMC8891042, F3

Label incorporation from feeedstocks [1-13C] acetate (A), [1-13C] propionate (P), [methyl-13C] methionine (M), and [1-15N] glutamate (G) are shown. Ions depicted as circles correspond to adducts and fragments of erythrochelin (7). Ions depicted as diamond shapes correspond to adducts and fragments of different intermediate compounds in the erythromycin biosynthetic pathway. (a) SIL incorporation and expected labeled positions in the structure of 7. (b) SIL incorporation and expected labeled positions of the erythromycin biosynthetic precursors, erythronilide B (2) and O-α-mycarosylerythronolide B (3). (c) SIL incorporation in erythromycin A (1), B (4), C (5), and D (6).
